RGS21 (Homo sapiens): relations recorded in Comparative Toxicogenomics Database

RGS21 is affected by 1-chloro-2,4-dinitrobenzene; aflatoxin B1 [PMID 27153756]; benzo[a]pyrene [PMID 27901495]; valproic acid [PMID 29154799].